MIR518D (Homo sapiens): relations recorded in Comparative Toxicogenomics Database

MIR518D is affected by benzo[a]pyrene [PMID 27901495]; chromium(6+) [PMID 35101437]; progesterone [PMID 22950660].